Protein lipoylation via endogenous pathway in Xylella fastidiosa (strain M12)

Class: Protein modification

Sub-pathway: protein N(6)-(lipoyl)lysine from octanoyl-[acyl-carrier-protein]
Step 2 of 2: Lipoyl synthase, gene lipA (Xfasm12_0599), UniProt B0U641, EC 2.8.1.8
  [[Fe-S] cluster scaffold protein carrying a second [4Fe-4S](2+) cluster] + N(6)-octanoyl-L-lysyl-[protein] + 2 oxidized [2Fe-2S]-[ferredoxin] + 2 S-adenosyl-L-methionine + 4 H(+) = [[Fe-S] cluster scaffold protein] + N(6)-[(R)-dihydrolipoyl]-L-lysyl-[protein] + 4 Fe(3+) + 2 hydrogen sulfide + 2 5'-deoxyadenosine + 2 L-methionine + 2 reduced [2Fe-2S]-[ferredoxin] [RHEA:16585]
  Cofactors: [4Fe-4S] cluster
  Location: Cytoplasm
  Evidence for the pathway: by sequence model
